Pathway: glycerol degradation via glycerol kinase pathway
Organism: Danio rerio (Zebrafish) (Brachydanio rerio)

Class: Polyol metabolism

Sub-pathway: sn-glycerol 3-phosphate from glycerol
Step 1 of 1: Glycerol kinase 5, gene gk5, UniProt A0JPE9, EC 2.7.1.30
  glycerol + ATP => sn-glycerol 3-phosphate + ADP + H(+) [RHEA:21644]
  Location: Cytoplasm
  Evidence for the pathway: by similarity
